A glycan

Properties:
Mass: 828.7
Composition: (Fruf)1 (Glc)4

This glycan is (Fruf)1 (Glc)4.
KEGG glycan G08110

Cross-references:
CCSD
GlyTouCan: G98106SE
JCGGDB: JCGG-STR030616
